Relations of Homo sapiens BAG3 in Comparative Toxicogenomics Database, through Pathway Commons
Gene-to-gene relations here were derived automatically, often by joining two papers through a shared chemical. They need not mean that one gene acts on the other.

BAG3 changes the state of MCL1.
BAG3 has its expression controlled by MAPK8 [PMID 22020323]; NFKBIA [PMID 22020323]; NOG [PMID 27188386]; RGS2 [PMID 34170685]; UCA1 [PMID 29248574]; XPA [PMID 18585952].
BAG3 has its state changed by OGA.
BAG3 is affected by (-)-citrinin [PMID 30428381]; (-)-epigallocatechin 3-gallate [PMID 22079256]; 17beta-estradiol [PMID 20106945, 21185374, 23019147, 23373633]; 2,2',4,4'-Tetrabromodiphenyl ether [PMID 31675489]; 2,4,6-tribromophenol [PMID 31675489]; 2,4-dibromophenyl 2,4,6-tribromophenyl ether [PMID 31675489]; 3,3',5,5'-tetrabromobisphenol A [PMID 31675489]; 4,4'-sulfonyldiphenol [PMID 34186270]; 5-aza-2'-deoxycytidine [PMID 23300844]; Arsenic [PMID 18414638, 29248574]; Arsenic Trioxide [PMID 17530438]; Copper [PMID 24690739]; Dictamnine [PMID 34861243]; Enterolactone [PMID 19167446]; FR900359 [PMID 37730182]; Licochalcone B [PMID 33647349]; N-acetyl-L-cysteine [PMID 18723479]; N-benzyloxycarbonyl-L-leucyl-L-leucyl-L-leucinal [PMID 19352495]; Silver [PMID 26014281, 28959546]; Zinc deficiency [PMID 16870260, 18593933]; acrylamide [PMID 32763439]; actinomycin D [PMID 22020323]; albendazole [PMID 16861626]; anthra[1,9-cd]pyrazol-6(2H)-one [PMID 22020323]; antimycin A [PMID 33512557].
BAG3 is affected by aristolochic acid A [PMID 33212167]; arsenite(3-) [PMID 18585952]; benzo[a]pyrene [PMID 20106945, 21632981]; beta-carotene [PMID 17034753]; bis(2-ethylhexyl) phthalate [PMID 31163220]; bisphenol A [PMID 31675489, 37567409]; bisphenol F [PMID 34186270]; bortezomib [PMID 15509775, 17659339, 20471514]; cadmium atom [PMID 21120746, 24284285, 31738976, 33559965]; cadmium dichloride [PMID 12706811, 19010381]; caffeine [PMID 35688186]; capsaicin [PMID 19502594]; carbamazepine [PMID 25979313]; celastrol [PMID 17010675]; chloropicrin [PMID 26352163]; cisplatin [PMID 23300844]; cobalt dichloride [PMID 19320972, 19376846, 24386269]; copper(II) chloride [PMID 17211630]; copper(II) sulfate [PMID 19549813]; coumarin [PMID 35688186]; coumestrol [PMID 19167446]; crocidolite asbestos [PMID 29523930]; crotonaldehyde [PMID 20471460]; cyclosporin A [PMID 20106945, 25562108]; cytarabine [PMID 21198554].
BAG3 is affected by decabromodiphenyl ether [PMID 31675489]; deguelin [PMID 33512557]; deoxynivalenol [PMID 22846391, 35307453]; dicrotophos [PMID 28302478]; disulfiram [PMID 24690739]; dorsomorphin [PMID 27188386]; doxorubicin [PMID 29385562, 29803840]; elesclomol [PMID 18723479]; enzyme inhibitor [PMID 23301498]; gedunin [PMID 17010675]; genistein [PMID 23019147]; hydrogen chloride [PMID 15046208]; ivermectin [PMID 16861626, 32959892]; leflunomide [PMID 28988120]; lipopolysaccharide [PMID 22020323]; mercury dibromide [PMID 26272509, 27188386]; methyl methanesulfonate [PMID 23649840]; methylisothiazolinone [PMID 31629900]; methylmercury chloride [PMID 23179753, 23458150, 26272509, 27188386, 28001369]; methylparaben [PMID 31745603]; motexafin gadolinium [PMID 16357179]; naphthoquinone [PMID 23811387]; ochratoxin A [PMID 30428381]; p-chloromercuribenzoic acid [PMID 26272509, 27188386]; paracetamol [PMID 17202762, 18544908, 21420995, 29174983].
BAG3 is affected by phenylmercury acetate [PMID 26272509, 27188386]; potassium chromate [PMID 22079256]; progesterone [PMID 18037150]; pyrethrins [PMID 35321623]; ribonucleotide; silver molecular entity [PMID 30096344]; sodium arsenite [PMID 16014739, 24516582, 34032870]; staurosporine [PMID 19352495]; sulforaphane [PMID 31838189]; thimerosal [PMID 16870260]; tributylstannane [PMID 27678064]; urethane [PMID 28818685]; valproic acid [PMID 17292431, 17963808, 19101580, 23179753, 24383497, 24935251 and 4 more]; zinc acetate [PMID 16357179]; zinc dichloride [PMID 12706811, 16870260]; zoledronic acid [PMID 19036117].
BAG3 is in a complex with SP1.